A KEGG ortholog group

Reactions catalysed
Quillaic acid 3-O-beta-D-xylosyl-1,3-(beta-D-galactosyl-1,2)-beta-D-glucuronide <=> Quillaic acid 3-O-beta-D-xylosyl-1,3-(beta-D-galactosyl-1,2)-beta-D-glucuronide-28-O-beta-D-fucoside (R13155)
Quillaic acid 3-O-alpha-L-rhamnosyl-1,3-(beta-D-galactosyl-1,2)-beta-D-glucuronide <=> Quillaic acid 3-O-alpha-L-rhamnosyl-1,3-(beta-D-galactosyl-1,2)-beta-D-glucuronide-28-O-beta-D-fucoside (R13156)

Pathways
Biosynthesis of various plant secondary metabolites (map00999)
Metabolic pathways (map01100)
Biosynthesis of secondary metabolites (map01110)

Modules
QS-7 biosynthesis, 2,3-epoxysqualene => QS-7 (M00971)

Functional classification
Glycosyltransferase reactions [br08203.html] > Fucosyltransferase reactions

Name of this ortholog: 4-keto-6-deoxyglucose 4-dehydrogenase
KEGG ortholog K26488
Symbol: FucSyn

References
Reed J et al. Elucidation of the pathway for biosynthesis of saponin adjuvants from the soapbark tree. Science 379:1252-1264 (2023) doi:10.1126/science.adf3727
